Organism: Pan troglodytes (Chimpanzee)

Member: Xylosyltransferase 1, gene XYLT1, UniProt Q5QQ57, EC 2.4.2.26
  L-seryl-[protein] + UDP-alpha-D-xylose = 3-O-(beta-D-xylosyl)-L-seryl-[protein] + UDP + H(+) [RHEA:50192]
  Cofactors: a divalent metal cation
  Location: Golgi apparatus membrane; Single-pass type II membrane protein
  Evidence for the pathway: by similarity
Member: Xylosyltransferase 2, gene XYLT2, UniProt Q5QQ51, EC 2.4.2.26
  L-seryl-[protein] + UDP-alpha-D-xylose = 3-O-(beta-D-xylosyl)-L-seryl-[protein] + UDP + H(+) [RHEA:50192]
  Cofactors: Mg(2+), Mn(2+)
  Location: Golgi apparatus membrane; Single-pass type II membrane protein. Secreted
  Function: Catalyzes the first step in the biosynthesis of chondroitin sulfate, heparan sulfate and dermatan sulfate proteoglycans, such as DCN (By similarity). Transfers D-xylose from UDP-D-xylose to specific serine residues of the core protein (By similarity).
  Evidence for the pathway: by similarity

Pathway: heparan sulfate biosynthesis (glycan metabolism) in Pan troglodytes (Chimpanzee).
